Reaction: 3,4-Dihydroxyphenylpropanoate <=> (R)-3-(3,4-Dihydroxyphenyl)lactate
KEGG reaction R08847

[Equation]
3,4-Dihydroxyphenylpropanoate <=> (R)-3-(3,4-Dihydroxyphenyl)lactate

[Compounds]
* 3,4-Dihydroxyphenylpropanoate (C10447, C9H10O4)
* (R)-3-(3,4-Dihydroxyphenyl)lactate (C22038, C9H10O5)

[Substrate-product pairs]
* 3,4-Dihydroxyphenylpropanoate / (R)-3-(3,4-Dihydroxyphenyl)lactate (RC02643)

[Pathways]
* Tyrosine metabolism (map00350)

[Comment]
* unclear reaction
